Relations of Homo sapiens PGM3 in Comparative Toxicogenomics Database, through Pathway Commons
Gene-to-gene relations here were derived automatically, often by joining two papers through a shared chemical. They need not mean that one gene acts on the other.

PGM3 has its state changed by ABCC1 [PMID 12018890, 23052202, 26598702]; AQP9 [PMID 15336539, 16968895, 19100828, 23563754, 25953102, 26598702]; CSF3 [PMID 22940758, 26598702]; OGA; SLC2A1 [PMID 17064664, 26598702].
PGM3 is affected by 17beta-estradiol [PMID 20106945]; 17beta-hydroxy-5alpha-androstan-3-one [PMID 29581250]; 2,2',4,4'-Tetrabromodiphenyl ether [PMID 19095052, 31675489]; 2,4,6-tribromophenol [PMID 31675489]; 2,4-dibromophenyl 2,4,6-tribromophenyl ether [PMID 31675489]; 3,3',5,5'-tetrabromobisphenol A [PMID 31675489]; Arsenic Trioxide [PMID 26598702]; CGP 52608 [PMID 28238834]; Copper [PMID 20971185]; Cuprizon [PMID 34122009]; Delta(9)-tetrahydrocannabinol [PMID 29691375, 30283037]; Enterolactone [PMID 19167446]; FR900359 [PMID 37730182]; Lactic Acid [PMID 30851411]; Resveratrol [PMID 23557933]; Selenium [PMID 19244175]; Vitamin E [PMID 19244175]; aflatoxin B1 [PMID 22100608]; all-trans-retinoic acid [PMID 23724009, 33167477]; antimycin A [PMID 33512557]; aristolochic acid A [PMID 33212167]; benzatropine [PMID 34122009]; benzo[a]pyrene [PMID 27901495]; bis(2-ethylhexyl) phthalate [PMID 31163220]; bisphenol A [PMID 25181051, 29275510, 30903817, 31675489, 34947998, 37567409].
PGM3 is affected by calcitriol [PMID 21592394]; coumestrol [PMID 19167446]; cyclosporin A [PMID 20106945, 21632981, 25562108, 27989131]; decabromodiphenyl ether [PMID 31675489]; dicrotophos [PMID 28302478]; dipotassium bis[mu-tartrato(4-)]diantimonate(2-) trihydrate [PMID 28713220]; diuron [PMID 35967413]; enzyme inhibitor [PMID 23301498]; fenpyroximate [PMID 33512557]; hydrogen peroxide [PMID 20044591]; ivermectin [PMID 32959892]; paracetamol [PMID 29067470, 33387578]; phenobarbital [PMID 19159669]; picoxystrobin [PMID 33512557]; progesterone [PMID 18037150]; sodium arsenite [PMID 28713220]; sunitinib [PMID 31533062]; temozolomide [PMID 31758290]; testosterone [PMID 21592394]; thapsigargin [PMID 22378314]; trichostatin A [PMID 28542535]; tunicamycin [PMID 22378314]; valproic acid [PMID 17292431, 23179753, 25979313, 29154799].
PGM3 is in a complex with RORA.